Regulon: LysX regulon
Organism: Desulfovibrio desulfuricans G20
Source: RegPrecise 3
Regulator type: Transcription factor
Size: 6 genes in 5 operons
Method: comparative genomics reconstruction; positions are relative to the first gene's start codon
Biological process: Lysine biosynthesis
Regulator family: TrmB
Regulator locus tag: Dde_2665
Regulog: LysX - Desulfovibrionales

Regulated operons:
Operon lysX-lysA-2
  Site: GTAGTACTAAATAGTACCAC at -42 (score 6.4)
  lysX (Dde_2665): Transcriptional regulator, TrmB family
  lysA-2 (Dde_2664): Diaminopimelate decarboxylase (EC 4.1.1.20)
Operon Dde_2470
  Site: GTGTTTCTTATCACAACTAC at -385 (score 5.2)
  Dde_2470: hypothetical protein
Operon Dde_0301
  Site: GTATTTCTATTTAGTACCAC at -83 (score 5.9)
  Dde_0301: Permease of the drug/metabolite transporter (DMT) superfamily
Operon lysW
  Site: GGCGTTCTAAAGAGTACCAC at -144 (score 5.4)
  lysW (Dde_0208): lysine transporter from the Na+/H+ antiporter superfamily
Operon mviN-1
  Site: GTAGTTGTGATAAGAAACAC at -274 (score 5.2)
  mviN-1 (Dde_2468): integral membrane protein MviN
